Enzyme: Transferred to 1.16.1.6
EC 1.6.99.12
Class: Oxidoreductases > Acting on NADH or NADPH > With unknown physiological acceptors

Comment
- Transferred entry: cyanocobalamin reductase (NADPH, cyanide-eliminating). Now EC 1.16.1.6, cyanocobalamin reductase (cyanide-eliminating)

History
- EC 1.6.99.12 created 1989, deleted 2002
